Drug: Delparantag pentahydrochloride (USAN)
KEGG drug D10418

[Properties]
- Formula: C56H79N13O12. 5HCl
- Exact mass: 1305.4805
- Mol weight: 1308.60

[Efficacy]
- Neutralizer (heparin)

[Targets]
- SERPINC1 (AT3)

[Pathways of the targets]
- Complement and coagulation cascades (hsa04610)

[Classification]
- Target-based classification of drugs > Not elsewhere classified > Organismal systems > Complement and coagulation > SERPINC1 (AT3)

[Comment]
- Restoration of normal coagulation (heparin antagonist)

[Cross-references]
- CAS: 1294448-66-0
- PubChem: 172232511
